L-glutamate biosynthesis via GLT pathway in Schizosaccharomyces pombe (strain 972 / ATCC 24843) (Fission yeast)

Class: Amino-acid biosynthesis

Sub-pathway: L-glutamate from 2-oxoglutarate and L-glutamine (NAD(+) route)
Step 1 of 1: Glutamate synthase [NADH], gene glt1, UniProt Q9C102, EC 1.4.1.14
  2 L-glutamate + NAD(+) = L-glutamine + 2-oxoglutarate + NADH + H(+) [RHEA:13753] PMID:7773104
  Cofactors: [3Fe-4S] cluster, FAD, FMN
  Regulation: In the presence of 10 mM allantoin, the activity is reduced more than 25%.
  Location: Cytoplasm
  Evidence for the pathway: experimental (PMID:7773104)
